Curated chemical-gene interactions, Comparative Toxicogenomics Database
Organism: Rattus norvegicus

The compound results in increased expression of protein modified form:
- Casp9 (PMID 30009776)

Interactions in context:
- the compound inhibits the reaction [triptolide results in increased expression of BAX protein] (PMID 30009776)
- the compound results in decreased expression of and results in decreased activity of BAX protein (PMID 30009776)
- the compound inhibits the reaction [triptolide results in decreased expression of BCL2 protein] (PMID 30009776)
- the compound inhibits the reaction [triptolide results in increased cleavage of CASP3 protein] (PMID 30009776)
- the compound inhibits the reaction [triptolide results in increased expression of CASP9 protein modified form] (PMID 30009776)

Effects on cell and tissue processes:
- the compound inhibits the reaction [triptolide results in increased negative regulation of cell population proliferation], in Myoblasts, Cardiac, Cell Line (PMID 30009776)
- the compound results in increased negative regulation of cell population proliferation, in Myoblasts, Cardiac, Cell Line (PMID 30009776)
- the compound inhibits the reaction [triptolide results in decreased positive regulation of mitochondrial membrane potential], in Myoblasts, Cardiac, Cell Line (PMID 30009776)
- the compound inhibits the reaction [triptolide results in increased positive regulation of reactive oxygen species biosynthetic process], in Myoblasts, Cardiac, Cell Line (PMID 30009776)
- the compound inhibits the reaction [triptolide results in increased positive regulation of release of cytochrome c from mitochondria], in Myoblasts, Cardiac, Cell Line (PMID 30009776)
- the compound inhibits the reaction [triptolide results in decreased protein localization to mitochondrion], in Myoblasts, Cardiac, Cell Line (PMID 30009776)
- the compound inhibits the reaction [[triptolide results in decreased protein localization to mitochondrion] which affects the localization of BCL2 protein], in Myoblasts, Cardiac, Cell Line (PMID 30009776)
- the compound inhibits the reaction [triptolide results in increased protein localization to mitochondrion], in Myoblasts, Cardiac, Cell Line (PMID 30009776)
- the compound inhibits the reaction [[triptolide results in increased protein localization to mitochondrion] which affects the localization of BAK1 protein], in Myoblasts, Cardiac, Cell Line (PMID 30009776)
- the compound inhibits the reaction [[triptolide results in increased protein localization to mitochondrion] which affects the localization of BAX protein], in Myoblasts, Cardiac, Cell Line (PMID 30009776)

Compound: Val-Pro-Met-Leu-Lys (MeSH C509183)
